# Megf10 (multiple EGF-like-domains 10)

Organism: Mus musculus
Source: PhosphoSitePlus regulatory sites

Modified sites with a known effect (1):
- Y1061 phosphorylation: PARRDSPyAEINNST | process: cell cycle regulation; cell motility, altered | PMID 18515860

Protein type: Membrane protein, integral
UniProt: Q6DIB5
